# Danofloxacin (INN)
KEGG drug D07774
Also called: A180 (TN); Advocin (TN)

Properties
* Formula: C19H20FN3O3
* Exact mass: 357.1489
* Mol weight: 357.38

Efficacy
* Antibacterial (veterinary), Nucleic acid biosynthesis inhibitor

Targets
* DNA gyrase

Class
* Antibacterial
* DG01550  Quinolone
* DG01549  Fluoroquinolone

Classification
* Drug groups > Antibacterial > DG01550  Quinolone > DG01549  Fluoroquinolone > DG01227  Danofloxacin
* Antimicrobials > Antibacterials > Nucleic acid synthesis inhibitor > Fluoroquinolone

Comment
* Fluoroquinolones
* veterinary medicine
* Chemical structure group: DG01227

Cross-references
* CAS: 112398-08-0
* PubChem: 96024472
* ChEBI: 183837
* LigandBox: D07774
